# FruR regulon

Organism: Geobacillus kaustophilus HTA426
Source: RegPrecise 3
Regulator type: Transcription factor
Size: 3 genes in 1 operons
Method: comparative genomics reconstruction; positions are relative to the first gene's start codon

Regulated operons:
- fruR-fruK-fruA. Sites: TGATTGTTTT-(0)-TGGTTGTTTT at -133 (score 8.7); TGAATGATTT-(0)-TGATTGATTT at -82 (score 9.1). Genes: fruR (GK1840): Transcriptional regulator of fructose utilization, DeoR family; fruK (GK1839): 1-phosphofructokinase (EC 2.7.1.56); fruA (GK1838): PTS system, fructose-specific IIA component (EC 2.7.1.69) / PTS system, fructose-specific IIB component (EC 2.7.1.69) / PTS system, fructose-specific IIC component (EC 2.7.1.69).

Biological process: Fructose utilization
Effector: Fructose-6-phosphate
Regulator family: DeoR
Regulator locus tag: GK1840
Regulog: FruR - Bacillales
